MNXR193054: chenodeoxycholoyltaurine hydrolase

Reaction: taurine + ursodeoxycholate = tauroursodeoxycholate + H2O
Mass and charge balanced.
EC numbers: 3.5.1.74 (chenodeoxycholoyltaurine hydrolase)

The same reaction in each source database:
- MetaCyc RXN-21345: tauroursodeoxycholate + H2O => ursodeoxycholate + taurine
